A compound

[Properties]
  Formula: C7H8N2
  Exact mass: 120.0687
  Mol weight: 120.15

Name of this compound: Benzamidine
KEGG compound C01784
Also called: Benzenecarboxamidine

[Cross-references]
  CAS: 618-39-3
  PubChem: 4914
  PDB-CCD: BAM[PDBj] BEN[PDBj]
  NIKKAJI: J95.743G
